Pathway figure: Metabolic pathway of omega-6 fatty acids
Paper: Altered Levels of Desaturation and ω-6 Fatty Acids in Breast Cancer Patients’ Red Blood Cell Membranes. Javier Amézaga, et al. Metabolites. 2020 Nov;10(11):469. PMC7698438, F1

Caption: Metabolic pathway of ω-6 fatty acids. Linoleic acid (LA) comes from diet, and through ∆-6 desaturase enzyme forms gamma-linoleic acid (GLA). Then, an elongase (CE) adds two carbon atoms to form dihomo-γ-linolenic acid (DGLA) that, with the action of ∆-5 desaturase, produces arachidonic acid (AA). AA through cyclooxygenase (COX) enzymes is the precursor of some prostaglandins (PG), as the H2, I2, E2, D2, F2 and the thromboxane (TX) A2 involved in different processes associated with cancer.
